MNXR203010: reaction in the MetaNetX namespace

Reaction: butanal (MNXM1017) + 2 Fe(III)-[cytochrome c] (MNXM1090881) + H2O (WATER) = 2 Fe(II)-[cytochrome c] (MNXM1090057) + butanoate (MNXM458)
Not balanced or not checked.

The same reaction in each source database:
- Rhea 79347: butanal + 2 Fe(III)-[cytochrome c] + H2O = butanoate + 2 Fe(II)-[cytochrome c] + 3 H(+)
